Expanded representation of the KEGG pathway "colorectal cancer"
PESCADOR, a web-based tool to assist text-mining of biointeractions extracted from PubMed queries. Adriano Barbosa-Silva, et al. BMC Bioinformatics. 2011;12:435-435. PMC3228910, Figure 2

Expanded representation of the KEGG pathway "colorectal cancer". The current version of the KEGG pathway "colorectal cancer" was expanded from 40 to 70 genes using PESCADOR on a selection of 500 abstracts relevant to the topic. Green boxes: genes previously annotated. Cyan boxes: genes added by our analysis. Gene names in red font: mutated in colorectal cancer.

Possible Homo sapiens genes, matched automatically to the figure's text: APC, CAHM, LPA, BAD, MSH2, LAT
